Drug group: Barbiturate sedative-hypnotics
KEGG drug group DG01837

Class:
Neuropsychiatric agent

Members:
Pentobarbital
D00499  Pentobarbital (USP/INN)
D00500  Pentobarbital sodium (JAN/USP)  <US>
D02253  Pentobarbital calcium (JP18)  <JP>
Amobarbital
D00555  Amobarbital (JP18/INN)
D02252  Amobarbital sodium (JAN/USP)
D02618  Butobarbital (BAN)
D01740  Barbital (JP18/INN)
D00698  Aprobarbital (INN)
Secobarbital
D00430  Secobarbital (USP/INN)
D01310  Secobarbital sodium (JAN/USP)
D06887  Talbutal (INN)
D07321  Vinylbital (INN)
D07322  Vinbarbital (INN)
Cyclobarbital
D07323  Cyclobarbital (INN)
D07757  Cyclobarbital calcium (BAN)
Methohexital
D04985  Methohexital (USP/INN)
D00712  Methohexital sodium (USP)  <US>
D01071  Hexobarbital (JAN/INN)
Thiopental
C07521  Thiopental
D00714  Thiopental sodium (JP18/USP/INN)  <JP>
D02817  Allobarbital (USAN/INN)
D07324  Proxibarbal (INN)
D00700  Mephobarbital (JAN/USP); Methylphenobarbital (INN)
Thiamylal
D06106  Thiamylal
D00713  Thiamylal sodium (JP18)  <JP>
Butabarbital
D03180  Butabarbital (USP); Secbutabarbital (BAN)
D00699  Butabarbital sodium (USP); Secbutabarbital sodium (INN)
D03182  Butalbital (USP/INN)
